Organism: Candida parapsilosis CDC317
Source: YEASTRACT+ (part 2 of 3)
Targets: 4559 genes: 0 with DNA binding evidence, 4559 with expression evidence, 0 with both
Sign: positive means that the factor raises the gene's expression

CPAR2_108970, CPAR2_108980, CPAR2_108990, CPAR2_109040, CPAR2_109050, CPAR2_109060, CPAR2_109150, CPAR2_109180, CPAR2_109200, CPAR2_109250, CPAR2_109270, CPAR2_109280, CPAR2_109390, CPAR2_109410, CPAR2_109440, CPAR2_109450, CPAR2_109470, CPAR2_109490, CPAR2_109520, CPAR2_109530, CPAR2_109590, CPAR2_109630, CPAR2_109650, CPAR2_109680, CPAR2_109690,
CPAR2_109790, CPAR2_109810, CPAR2_109840, CPAR2_109900, CPAR2_109930, CPAR2_109950, CPAR2_109970, CPAR2_109990, CPAR2_110010, CPAR2_110020, CPAR2_110040, CPAR2_110050, CPAR2_110060, CPAR2_110070, CPAR2_110130, CPAR2_110150, CPAR2_110240, CPAR2_110260, CPAR2_110270, CPAR2_110290, CPAR2_110300, CPAR2_110310, CPAR2_110330, CPAR2_110380, CPAR2_110390,
CPAR2_110440, CPAR2_110480, CPAR2_200010, CPAR2_200020, CPAR2_200150, CPAR2_200180, CPAR2_200200, CPAR2_200220, CPAR2_200240, CPAR2_200280, CPAR2_200310, CPAR2_200320, CPAR2_200380, CPAR2_200390, CPAR2_200400, CPAR2_200440, CPAR2_200480, CPAR2_200540, CPAR2_200570, CPAR2_200600, CPAR2_200630, CPAR2_200640, CPAR2_200660, CPAR2_200680, CPAR2_200690,
CPAR2_200700, CPAR2_200710, CPAR2_200720, CPAR2_200740, CPAR2_200760, CPAR2_200830, CPAR2_200910, CPAR2_200950, CPAR2_200960, CPAR2_201040, CPAR2_201050, CPAR2_201110, CPAR2_201120, CPAR2_201140, CPAR2_201200, CPAR2_201260, CPAR2_201300, CPAR2_201310, CPAR2_201330, CPAR2_201440, CPAR2_201530, CPAR2_201590, CPAR2_201600, CPAR2_201640, CPAR2_201660,
CPAR2_201670, CPAR2_201700, CPAR2_201710, CPAR2_201730, CPAR2_201750, CPAR2_201810, CPAR2_201830, CPAR2_201880, CPAR2_201970, CPAR2_202040, CPAR2_202050, CPAR2_202090, CPAR2_202100, CPAR2_202130, CPAR2_202170, CPAR2_202180, CPAR2_202220, CPAR2_202230, CPAR2_202240, CPAR2_202260, CPAR2_202270, CPAR2_202280, CPAR2_202300, CPAR2_202310, CPAR2_202320,
CPAR2_202350, CPAR2_202380, CPAR2_202400, CPAR2_202410, CPAR2_202450, CPAR2_202460, CPAR2_202500, CPAR2_202560, CPAR2_202570, CPAR2_202750, CPAR2_202780, CPAR2_202790, CPAR2_202800, CPAR2_202810, CPAR2_202830, CPAR2_202850, CPAR2_202870, CPAR2_202930, CPAR2_202950, CPAR2_202980, CPAR2_203010, CPAR2_203030, CPAR2_203110, CPAR2_203130, CPAR2_203150,
CPAR2_203160, CPAR2_203200, CPAR2_203210, CPAR2_203220, CPAR2_203250, CPAR2_203270, CPAR2_203330, CPAR2_203360, CPAR2_203380, CPAR2_203400, CPAR2_203550, CPAR2_203560, CPAR2_203570, CPAR2_203630, CPAR2_203640, CPAR2_203670, CPAR2_203680, CPAR2_203720, CPAR2_203750, CPAR2_203780, CPAR2_203790, CPAR2_203810, CPAR2_203830, CPAR2_203850, CPAR2_203860,
CPAR2_203900, CPAR2_203930, CPAR2_203950, CPAR2_203970, CPAR2_203980, CPAR2_204010, CPAR2_204050, CPAR2_204070, CPAR2_204080, CPAR2_204130.1, CPAR2_204160, CPAR2_204200, CPAR2_204210, CPAR2_204220, CPAR2_204230, CPAR2_204320, CPAR2_204350, CPAR2_204430, CPAR2_204450, CPAR2_204480, CPAR2_204530, CPAR2_204570, CPAR2_204600, CPAR2_204650, CPAR2_204700,
CPAR2_204710, CPAR2_204790, CPAR2_204800, CPAR2_204820, CPAR2_204910, CPAR2_204940, CPAR2_205130, CPAR2_205140, CPAR2_205170, CPAR2_205180, CPAR2_205220, CPAR2_205240, CPAR2_205250, CPAR2_205310, CPAR2_205330, CPAR2_205400, CPAR2_205410, CPAR2_205420, CPAR2_205510, CPAR2_205580, CPAR2_205620, CPAR2_205650, CPAR2_205670, CPAR2_205750, CPAR2_205770,
CPAR2_205800, CPAR2_205810, CPAR2_205820, CPAR2_205850, CPAR2_205890, CPAR2_205920, CPAR2_205930, CPAR2_205960, CPAR2_205980, CPAR2_206050, CPAR2_206060, CPAR2_206080, CPAR2_206090, CPAR2_206170, CPAR2_206210, CPAR2_206220, CPAR2_206240, CPAR2_206250, CPAR2_206270, CPAR2_206340, CPAR2_206350, CPAR2_206380, CPAR2_206420, CPAR2_206430, CPAR2_206490,
CPAR2_206520, CPAR2_206550, CPAR2_206560, CPAR2_206590, CPAR2_206610, CPAR2_206660, CPAR2_206670, CPAR2_206700, CPAR2_206710, CPAR2_206790, CPAR2_206810, CPAR2_206820, CPAR2_206860, CPAR2_206870, CPAR2_206880, CPAR2_206970, CPAR2_206990, CPAR2_207030, CPAR2_207060, CPAR2_207100, CPAR2_207110, CPAR2_207120, CPAR2_207130, CPAR2_207200, CPAR2_207240,
CPAR2_207250, CPAR2_207260, CPAR2_207310, CPAR2_207330, CPAR2_207360, CPAR2_207370, CPAR2_207430, CPAR2_207440, CPAR2_207460, CPAR2_207490, CPAR2_207500, CPAR2_207630, CPAR2_207640, CPAR2_207660.1, CPAR2_207670, CPAR2_207720, CPAR2_207900, CPAR2_207920, CPAR2_207940, CPAR2_207970, CPAR2_208080, CPAR2_208090, CPAR2_208110, CPAR2_208120, CPAR2_208150,
CPAR2_208160, CPAR2_208190, CPAR2_208200, CPAR2_208210, CPAR2_208220, CPAR2_208260, CPAR2_208280, CPAR2_208300, CPAR2_208320, CPAR2_208340, CPAR2_208350, CPAR2_208410, CPAR2_208500, CPAR2_208510, CPAR2_208560, CPAR2_208610, CPAR2_208630, CPAR2_208640, CPAR2_208670, CPAR2_208710, CPAR2_208830, CPAR2_208840, CPAR2_208860, CPAR2_208870, CPAR2_208900,
CPAR2_208920, CPAR2_208940, CPAR2_208950, CPAR2_208960, CPAR2_208970, CPAR2_208990, CPAR2_209020, CPAR2_209070, CPAR2_209100, CPAR2_209140, CPAR2_209160, CPAR2_209240, CPAR2_209310, CPAR2_209350, CPAR2_209370, CPAR2_209380, CPAR2_209390, GWT1, CPAR2_209500, CPAR2_209530, CPAR2_209560, CPAR2_209600, CPAR2_209640, CPAR2_209660, CPAR2_209680,
CPAR2_209690, CPAR2_209730, CPAR2_209780, CPAR2_209800, CPAR2_209810, CPAR2_209850, CPAR2_209890, CPAR2_209900, CPAR2_209950, CPAR2_209960, CPAR2_209970, CPAR2_210020, CPAR2_210040, CPAR2_210070, CPAR2_210150, CPAR2_210160, CPAR2_210170, CPAR2_210260, CPAR2_210270, CPAR2_210280, CPAR2_210300, CPAR2_210360, CPAR2_210420, CPAR2_210430, CPAR2_210460,
CPAR2_210470, CPAR2_210530, CPAR2_210540, CPAR2_210560, CPAR2_210590, CPAR2_210620, CPAR2_210690, CPAR2_210700, CPAR2_210720, CPAR2_210790, CPAR2_210850, CPAR2_210880, CPAR2_210890, CPAR2_210920, CPAR2_210960, CPAR2_211060, CPAR2_211120, CPAR2_211130, CPAR2_211150, CPAR2_211160, CPAR2_211190, CPAR2_211200, CPAR2_211210, CPAR2_211280, CPAR2_211320,
CPAR2_211340, CPAR2_211350, CPAR2_211380, CPAR2_211400, CPAR2_211460, CPAR2_211480, CPAR2_211500, CPAR2_211600, CPAR2_211630, CPAR2_211650, CPAR2_211660, CPAR2_211670, CPAR2_211680, CPAR2_211690, CPAR2_211710, CPAR2_211720, CPAR2_211750, CPAR2_211790, CPAR2_211830, CPAR2_211840, CPAR2_211860, CPAR2_211870, CPAR2_211880, CPAR2_211950, CPAR2_211990,
CPAR2_212000, CPAR2_212080, CPAR2_212130, CPAR2_212160, CPAR2_212180, CPAR2_212250, CPAR2_212260, CPAR2_212270, CPAR2_212290, CPAR2_212300, CPAR2_212310, CPAR2_212330, CPAR2_212340, CPAR2_212460, CPAR2_212530, CPAR2_212560, CPAR2_212580, CPAR2_212600, CPAR2_212620, CPAR2_212640, CPAR2_212650, CPAR2_212660, CPAR2_212670, CPAR2_212680, CPAR2_212750,
CPAR2_212770, CPAR2_212780, CPAR2_212800, CPAR2_212840, CPAR2_212850, CPAR2_212890, CPAR2_212940, CPAR2_212950, CPAR2_212990, CPAR2_213100, CPAR2_213140, CPAR2_213270, CPAR2_213320, CPAR2_213340, CPAR2_213390, CPAR2_213420, CPAR2_213440, CPAR2_213570, NDT80, CPAR2_213650, CPAR2_213680, CPAR2_213700, CPAR2_213740, CPAR2_213750, CPAR2_213800,
CPAR2_213820, CPAR2_213840, CPAR2_213900, CPAR2_213950, CPAR2_213980, CPAR2_214030, CPAR2_214040, CPAR2_214050, CPAR2_214070, CPAR2_214080, CPAR2_300020, CPAR2_300110, CPAR2_300150, CPAR2_300170, CPAR2_300180, CPAR2_300210, CPAR2_300240, CPAR2_300270, CPAR2_300280, CPAR2_300290, CPAR2_300300, CPAR2_300360, CPAR2_300380, CPAR2_300390, CPAR2_300420,
CPAR2_300430, CPAR2_300440, CPAR2_300470, CPAR2_300490, CPAR2_300710, CPAR2_300750, CPAR2_300810, CPAR2_300820, CPAR2_300840, CPAR2_300880, CPAR2_300970, CPAR2_301030, CPAR2_301050, CPAR2_301070, CPAR2_301080, CPAR2_301120, CPAR2_301310, CPAR2_301350, CPAR2_301360, CPAR2_301390, CPAR2_301450, CPAR2_301470, CPAR2_301520, CPAR2_301530, CPAR2_301550,
CPAR2_301560, CPAR2_301670, CPAR2_301690, CPAR2_301700, CPAR2_301710, CPAR2_301730, CPAR2_301780, CPAR2_301790, CPAR2_301810, CPAR2_301830, CPAR2_301860, CPAR2_301890, CPAR2_301900, CPAR2_301910, CPAR2_301930, CPAR2_302020, CPAR2_302060, CPAR2_302080, CPAR2_302160, CPAR2_302190, CPAR2_302230, CPAR2_302270, CPAR2_302290, CPAR2_302370, CPAR2_302400,
CPAR2_302500, CPAR2_302560, CPAR2_302610, CPAR2_302660, CPAR2_302690, CPAR2_302700, CPAR2_302730, CPAR2_302740, CPAR2_302750, CPAR2_302760, CPAR2_302790, CPAR2_302810, CPAR2_302820, CPAR2_302830, CPAR2_302850, CPAR2_302910, CPAR2_303030, CPAR2_303080, CPAR2_303140, CPAR2_303190, CPAR2_303220, CPAR2_303230, CPAR2_303260, CPAR2_303270, CPAR2_303380,
CPAR2_303390, CPAR2_303420, CPAR2_303430, CPAR2_303470, CPAR2_303570, CPAR2_303590, CPAR2_303660, CPAR2_303690, CPAR2_303700, CPAR2_303760, CPAR2_303810, CPAR2_303860, CPAR2_303870, CPAR2_303880, CPAR2_303890, CPAR2_303930, CPAR2_303980, CPAR2_304000, CPAR2_304010, CPAR2_304020, CPAR2_304160, CPAR2_304180, CPAR2_304200, CPAR2_304240, CPAR2_304300,
CPAR2_304310, CPAR2_304320, CPAR2_304340, CPAR2_400040, CPAR2_400050, CPAR2_400130, CPAR2_400160, CPAR2_400170, CPAR2_400210, CPAR2_400220, CPAR2_400260, CPAR2_400270, CPAR2_400280, CPAR2_400320, CPAR2_400330, CPAR2_400340, CPAR2_400350, CPAR2_400530, CPAR2_400620, CPAR2_400630, CPAR2_400640, CPAR2_400660, CPAR2_400680, CPAR2_400700, CPAR2_400710,
CPAR2_400720, CPAR2_400750, CPAR2_400770, CPAR2_400790, CPAR2_400940, CPAR2_400950, CPAR2_400980, CPAR2_401020, CPAR2_401040, CPAR2_401070, CPAR2_401080, CPAR2_401110, CPAR2_401150, CPAR2_401160, CPAR2_401190, CPAR2_401210, CPAR2_401360, CPAR2_401380, CPAR2_401390, CPAR2_401400, CPAR2_401440, CPAR2_401450, CPAR2_401480, CPAR2_401490, CPAR2_401560,
CPAR2_401570, CPAR2_401610, CPAR2_401620, CPAR2_401650, CPAR2_401660, CPAR2_401700, CPAR2_401770, CPAR2_401790, CPAR2_401800, CPAR2_401810, CPAR2_401820, CPAR2_401860, CPAR2_401870, CPAR2_401880, CPAR2_401885, CPAR2_401950, CPAR2_401980, CPAR2_401990, CPAR2_402040, CPAR2_402130, CPAR2_402180, CPAR2_402220, CPAR2_402230, CPAR2_402250, CPAR2_402260,
CPAR2_402320, CPAR2_402330, CPAR2_402370, CPAR2_402480, CPAR2_402490, CPAR2_402580, CPAR2_402620, CPAR2_402640, CPAR2_402660, CPAR2_402690, CPAR2_402750, CPAR2_402770, CPAR2_402810, CPAR2_402840, CPAR2_402850, CPAR2_402930, CPAR2_402970, CPAR2_402980, CPAR2_403000, CPAR2_403110, CPAR2_403120, CPAR2_403140, CPAR2_403150, CPAR2_403200, CPAR2_403210,
CPAR2_403220, CPAR2_403290, CPAR2_403370, CPAR2_403400, CPAR2_403500, CPAR2_403540, CPAR2_403570, CPAR2_403600, CPAR2_403610, CPAR2_403630, CPAR2_403660, CPAR2_403710, CPAR2_403720, CPAR2_403800, CPAR2_403820, CPAR2_403950, CPAR2_403980, CPAR2_404000, CPAR2_404020, CPAR2_404080, CPAR2_404130, CPAR2_404140, CPAR2_404160, CPAR2_404170, CPAR2_404180,
CPAR2_404210, CPAR2_404220, CPAR2_404270, CPAR2_404300, CPAR2_404330, CPAR2_404390, CPAR2_404460, CPAR2_404470, CPAR2_404500, CPAR2_404540, CPAR2_404550, CPAR2_404580, CPAR2_404590, CPAR2_404620, CPAR2_404640, CPAR2_404670, CPAR2_404680, CPAR2_404690, CPAR2_404720, CPAR2_404740, CPAR2_404760, ALS6, ALS7, CPAR2_404810, CPAR2_404860,
CPAR2_404890, CPAR2_404960, CPAR2_404980, CPAR2_404990, CPAR2_405050, CPAR2_405070, CPAR2_405200, CPAR2_405230, CPAR2_405240, CPAR2_405250, CPAR2_405300, CPAR2_405310, CPAR2_405320, CPAR2_405330, CPAR2_405370, CPAR2_405380, CPAR2_405420, CPAR2_405470, CPAR2_405540, CPAR2_405570, CPAR2_405600, CPAR2_405610, CPAR2_405620, CPAR2_405660, CPAR2_405670,
CPAR2_405680, CPAR2_405690, CPAR2_405700, CPAR2_405770, CPAR2_405790, CPAR2_405800, CPAR2_405810, CPAR2_405870, CPAR2_405890, CPAR2_405900, CPAR2_405940, CPAR2_406050, CPAR2_406150, CPAR2_406200, CPAR2_406260, CPAR2_406270, CPAR2_406280, CPAR2_406290, CPAR2_406320, CPAR2_406350, CPAR2_406400, CPAR2_406410, CPAR2_406430, OSC1, CPAR2_406590,
CPAR2_406610, CPAR2_406630, CPAR2_406640, CPAR2_406660, CPAR2_406670, CPAR2_406680, CPAR2_406690, CPAR2_406700, CPAR2_406710, CPAR2_406730, CPAR2_406740, CPAR2_406780, CPAR2_406790, CPAR2_406880, CPAR2_406900, CPAR2_406990, CPAR2_407000, CPAR2_407060, CPAR2_407080, CPAR2_407100, CPAR2_407240, CPAR2_407250, CPAR2_407270, CPAR2_407280, CPAR2_407380,
MP65, CPAR2_407420, CPAR2_407430, CPAR2_407470, CPAR2_407520, CPAR2_407530, CPAR2_407550, CPAR2_407600, CPAR2_407610, CPAR2_407640, CPAR2_407650, CPAR2_407660, CPAR2_407690, CPAR2_407720, CPAR2_407840, CPAR2_407850, CPAR2_407860, CPAR2_407890, CPAR2_407940, CPAR2_407970, CPAR2_407990, CPAR2_500010, CPAR2_500120, CPAR2_500160, CPAR2_500170,
CPAR2_500260, CPAR2_500270, CPAR2_500300, CPAR2_500340, CPAR2_500370, CPAR2_500410, CPAR2_500430, CPAR2_500450, CPAR2_500460, CPAR2_500490, CPAR2_500500, CPAR2_500510, CPAR2_500520, CPAR2_500630, CPAR2_500670, CPAR2_500690, CPAR2_500710, CPAR2_500740, CPAR2_500750, CPAR2_500790, CPAR2_500830, CPAR2_500840, CPAR2_500950, CPAR2_500980, CPAR2_501050,
CPAR2_501120, CPAR2_501180, CPAR2_501190, CPAR2_501220, CPAR2_501340, CPAR2_501400, CPAR2_501490, CPAR2_501520, CPAR2_501530, CPAR2_501540, CPAR2_501580, CPAR2_501600, CPAR2_501700, CPAR2_501710, CPAR2_501720, CPAR2_501730, CPAR2_501770, CPAR2_501800, CPAR2_501810, CPAR2_501880, CPAR2_501910, CPAR2_501920, CPAR2_501930, CPAR2_501990, CPAR2_502000,
CPAR2_502020, CPAR2_502040, CPAR2_502060, CPAR2_502100, CHT22, CHT21, CHT2, CPAR2_502160, CPAR2_502170, CPAR2_502260, CPAR2_502300, CPAR2_502330, CPAR2_502340, CPAR2_502380, CPAR2_502510, CPAR2_502550, CPAR2_502590, CPAR2_502600, CPAR2_502610, CPAR2_502640, CPAR2_502650, CPAR2_502720, CPAR2_502730, CPAR2_502770, CPAR2_502800,
CPAR2_502820, CPAR2_502920, CPAR2_502930, CPAR2_502970, CPAR2_503040, CPAR2_503070, CPAR2_503100, CPAR2_503160, CPAR2_503180, CPAR2_503210, CPAR2_503240, CPAR2_503280, CPAR2_503340, CPAR2_503380, CPAR2_503390, CPAR2_503450, CPAR2_503460, CPAR2_503470, CPAR2_503480, CPAR2_503490, CPAR2_503500, CPAR2_503590, CPAR2_503600, CPAR2_503620, TOS1,
CPAR2_503680, CPAR2_503730, CPAR2_503750, CPAR2_503780, CPAR2_503800, CPAR2_503810, CPAR2_503870, CPAR2_503880, CPAR2_503890, CPAR2_503900, CPAR2_504010, CPAR2_504030, CPAR2_504080, CPAR2_504090, CPAR2_504170, CPAR2_504190, CPAR2_504220, CPAR2_600040, CPAR2_600150, CPAR2_600160, CPAR2_600220, CPAR2_600230, CPAR2_600280, CPAR2_600360, CPAR2_600380,
CPAR2_600390, CPAR2_600410, CPAR2_600420, CPAR2_600440, CPAR2_600460, CPAR2_600570, CPAR2_600610, CPAR2_600670, CPAR2_600690, CPAR2_600750, CPAR2_600770, CPAR2_600790, CPAR2_600810, CPAR2_600870, CPAR2_600950, CPAR2_600960, CPAR2_600980, ARR3, CPAR2_601150, CPAR2_601200, CPAR2_601250, CPAR2_601290, CPAR2_601300, CPAR2_601320, CPAR2_601330,
CPAR2_601350, CPAR2_601360, CPAR2_601380, CPAR2_601390, CPAR2_601440, CPAR2_601450, CPAR2_601470, CPAR2_601480, CPAR2_601500, CPAR2_601510, CPAR2_601560, CPAR2_601580, CPAR2_601590, CPAR2_601690, CPAR2_601700, CPAR2_601730, CPAR2_601760, CPAR2_601770, CPAR2_601810, CPAR2_601830, CPAR2_601850, CPAR2_601870, CPAR2_601880, CPAR2_601900, CPAR2_601930,
CPAR2_601940, CPAR2_601960, CPAR2_602020, CPAR2_602080, CPAR2_602100, CPAR2_602110, CPAR2_602130, CPAR2_602140, CPAR2_602150, CPAR2_602240, CPAR2_602250, CPAR2_602320, CPAR2_602350, CPAR2_602360, CPAR2_602390, CPAR2_602400, CPAR2_602430, CPAR2_602450, CPAR2_602500, CPAR2_602530, CPAR2_602550, CPAR2_602570, CPAR2_602600, CPAR2_602610, CPAR2_602630,
CPAR2_602640, CPAR2_602660, CPAR2_602690, CPAR2_602710, CPAR2_602720, CPAR2_602790, CPAR2_602830, CPAR2_602840, CPAR2_602860, CPAR2_602930, CPAR2_602940, CPAR2_602970, CPAR2_602980, CPAR2_603030, CPAR2_603050, CPAR2_603070, CPAR2_603080, CPAR2_603110, CPAR2_603160, CPAR2_603170, CPAR2_603180, CPAR2_603200, CPAR2_603210, CPAR2_603220, CPAR2_603230,
CPAR2_603240, CPAR2_603250, CPAR2_603270, CPAR2_603280, CPAR2_603300, CPAR2_603320, PGA59, CPAR2_603360, CPAR2_603420, CPAR2_603460, CPAR2_603480, CPAR2_603550, CPAR2_603630, CPAR2_603640, CPAR2_603650, CPAR2_603660, CPAR2_603740, CPAR2_603780, CPAR2_603790, CPAR2_603800, CPAR2_700010, CPAR2_700040, CPAR2_700090, CPAR2_700200, CPAR2_700280,
CPAR2_700300, CPAR2_700330, CPAR2_700350, CPAR2_700410, CPAR2_700460, CPAR2_700470, CPAR2_700520, CPAR2_700530, CPAR2_700650, CPAR2_700660, CPAR2_700670, CPAR2_700700, CPAR2_700710, CPAR2_700720, CPAR2_700730, CPAR2_700750, CPAR2_700760, CPAR2_700770, CPAR2_700790, CPAR2_700800, CPAR2_700910, CPAR2_700920, CPAR2_700990, CPAR2_701020, CPAR2_701040,
CPAR2_701080, CPAR2_701100, CPAR2_701110, CPAR2_701150, CPAR2_701170, CPAR2_701180, CPAR2_701210, CPAR2_701220, CPAR2_701230, CPAR2_701250, CPAR2_701260, CPAR2_701310, CPAR2_701390, CPAR2_701400, CPAR2_701410, CPAR2_701470, CPAR2_701590, CPAR2_701630, CPAR2_701640, CPAR2_701650, CPAR2_701660, CPAR2_701750, CPAR2_701770, CPAR2_701790, CPAR2_701830,
CPAR2_701860, CPAR2_701890, CPAR2_701920, CPAR2_701930, CPAR2_701950, CPAR2_701970, CPAR2_702020, CPAR2_702030, CPAR2_702080, CPAR2_702290, CPAR2_702310, CPAR2_702350, CPAR2_702370, CPAR2_702380, CPAR2_702430, CPAR2_702440, CPAR2_702450, CPAR2_702650, SAP92, SAP91, CPAR2_702760, CPAR2_702800, CPAR2_702810, CPAR2_702840, CPAR2_702860,
CPAR2_702880, CPAR2_702900, CPAR2_702910, CPAR2_702930, CPAR2_702940, CPAR2_702980, CPAR2_702990, CPAR2_703100, CPAR2_703110, CPAR2_703130, CPAR2_703140, CPAR2_703210, CPAR2_703240, CPAR2_703290, CPAR2_703300, CPAR2_703310, CPAR2_703320, CPAR2_703330, CPAR2_703340, CPAR2_703370, CPAR2_703400, CPAR2_703410, CPAR2_703450, CPAR2_703460, CPAR2_703460.1,
CPAR2_703560, CPAR2_703580, CPAR2_703610, CPAR2_703620, CPAR2_703630, CPAR2_703670, CPAR2_703690, CPAR2_703720, CPAR2_703750, CPAR2_703760, CPAR2_703800, CPAR2_703820, CPAR2_703830, CPAR2_703870, CPAR2_703950, CPAR2_704010, CPAR2_704170, CPAR2_704180, CPAR2_704190, CPAR2_704270, CPAR2_704280, CPAR2_704290, HBT1, CPAR2_704370, CPAR2_800010,
CPAR2_800020, CPAR2_800040, CPAR2_800050, CPAR2_800060, CPAR2_800180, GZF3, CPAR2_800250, CPAR2_800290, CPAR2_800320, CPAR2_800340, CPAR2_800350, CPAR2_800360, CPAR2_800440, CPAR2_800450, CPAR2_800470, CPAR2_800540, CPAR2_800550, CPAR2_800560, CPAR2_800570, CPAR2_800610, CPAR2_800660, CPAR2_800810, CPAR2_800830, DAL81, CPAR2_800960,
CPAR2_800990, CPAR2_801020, CPAR2_801030, CPAR2_801040, CPAR2_801050, CPAR2_801180, CPAR2_801250, CPAR2_801280, CPAR2_801340, CPAR2_801440, CPAR2_801470, CPAR2_801560, CPAR2_801570, CPAR2_801650, CPAR2_801670, CPAR2_801690, CPAR2_801710, CPAR2_801740, CPAR2_801750, CPAR2_801760, CPAR2_801820, CPAR2_801850, FAD3, CPAR2_801870, CPAR2_801880,
CPAR2_801890, CPAR2_801900, CPAR2_801950, CPAR2_801960, CPAR2_801970, CPAR2_802000, CPAR2_802050, CPAR2_802060, CPAR2_802070, CPAR2_802080, CPAR2_802090, CPAR2_802130, CPAR2_802170, CPAR2_802190, CPAR2_802200, CPAR2_802300, CPAR2_802330, CPAR2_802370, CPAR2_802390, CPAR2_802400, CPAR2_802420, CPAR2_802430, CPAR2_802450, CPAR2_802460, CPAR2_802470,
CPAR2_802480, CPAR2_802490, CPAR2_802540, CPAR2_802560, CPAR2_802580, CPAR2_802590, CPAR2_802670, CPAR2_802690, CPAR2_802710, CPAR2_802720, CPAR2_802730, CPAR2_802790, CPAR2_802820, CPAR2_802870, CPAR2_802880, CPAR2_802940, CPAR2_802950, CPAR2_802960, CPAR2_802990, CPAR2_803020, CPAR2_803100, CPAR2_803110, CPAR2_803130, CPAR2_803150, CPAR2_803210,
CPAR2_803270, CPAR2_803300, CPAR2_803310, CPAR2_803320, CPAR2_803330, CPAR2_803340, CPAR2_803390, CPAR2_803400, CPAR2_803410, CPAR2_803490, CPAR2_803500, CPAR2_803520, CPAR2_803540, CPAR2_803600, CPAR2_803680, CPAR2_803690, CPAR2_803700, CPAR2_803720, CPAR2_803730, CPAR2_803790, CPAR2_803820, CPAR2_803850, CPAR2_803860, CPAR2_803940, CPAR2_803960,
CPAR2_803990, CPAR2_804010, CPAR2_804020, CPAR2_804040, CPAR2_804050, CPAR2_804060, CPAR2_804080, CPAR2_804090, CPAR2_804140, CPAR2_804170, CPAR2_804180, CPAR2_804210, CPAR2_804220, CPAR2_804230, CPAR2_804250, CPAR2_804280, CPAR2_804390, CPAR2_804420, CPAR2_804430, CPAR2_804540, CPAR2_804630, CPAR2_804650, CPAR2_804690, CPAR2_804710, CPAR2_804770,
CPAR2_804810, CPAR2_804890, CPAR2_804910, CPAR2_804920, CPAR2_804990, CPAR2_805030, CPAR2_805050, CPAR2_805070, CPAR2_805160, CPAR2_805240, CPAR2_805260, CPAR2_805280, CPAR2_805310, CPAR2_805320, CPAR2_805340, CPAR2_805360, CPAR2_805390, CPAR2_805400, CPAR2_805410, CPAR2_805450, CPAR2_805490, CPAR2_805540, CPAR2_805640, CPAR2_805690, CPAR2_805700,
CPAR2_805710, CPAR2_805720, CPAR2_805760, CPAR2_805790, CPAR2_805890, CPAR2_805960, CPAR2_806000, CPAR2_806050, CPAR2_806110, CPAR2_806170, CPAR2_806190, CPAR2_806200, CPAR2_806260, CPAR2_806270, CPAR2_806280, CPAR2_806340, CPAR2_806390, CPAR2_806410, CPAR2_806440, CPAR2_806560, CPAR2_806580, CPAR2_806600, CPAR2_806630, CPAR2_806640, CPAR2_806660,
CPAR2_806690, CPAR2_806700, CPAR2_806710, CPAR2_806770, CPAR2_806820, CPAR2_806830, CPAR2_806920, CPAR2_807000, CPAR2_807040, CPAR2_807070, CPAR2_807080, CPAR2_807100, CPAR2_807120, CPAR2_807130, CPAR2_807140, CPAR2_807200, CPAR2_807210, CPAR2_807230, CPAR2_807240, CPAR2_807280, CPAR2_807290, CPAR2_807300, CPAR2_807310, CPAR2_807320, CPAR2_807360,
CPAR2_807370, CPAR2_807420, CPAR2_807440, CPAR2_807450, CPAR2_807490, CPAR2_807550, CPAR2_807560, CPAR2_807660, CPAR2_807670, CPAR2_807780, CPAR2_807790, CPAR2_807880, CPAR2_807910, CPAR2_807930, CPAR2_807970, CPAR2_808040, CPAR2_808060, CPAR2_808080, CPAR2_808110, CPAR2_808140, CPAR2_808150, CPAR2_808160, CPAR2_808170, CPAR2_808220, CPAR2_808300,
CPAR2_808320, CPAR2_808330, CPAR2_808360, CPAR2_808380, CPAR2_808400, CPAR2_808410, CPAR2_808420, CPAR2_808460, CPAR2_808470, CPAR2_808510, CPAR2_808520, CPAR2_808540, CPAR2_808560, CPAR2_808580, CPAR2_808610, CPAR2_808640, CPAR2_808650, CPAR2_808680, CPAR2_808690, CPAR2_808710, CPAR2_808720, CPAR2_808750, CPAR2_808760, CPAR2_808790, CPAR2_808860,
CPAR2_808910, PLB51, CPAR2_809020, CPAR2_809060, DAC1, DAG7, DBF2, DED81, EFH1, FAS1, FAV1, FAV2, FAV3, GAL1, GAL10, GAL102, GAL7, GAP2, GCV1, GRP2, HDX1, HGT10, HSX11, ILS1, ILV3,
KAR2, KGD2, LAG1, LAP4, LIP1, LPD1, LPG20, LSC1, LYS2, MIS12, MLT1, MNX1, MNX2, MRPL6, MRR1, NTC1, PDI1, PDR16, PGA23, PGA6, PIF1, PLB3, RBT1, ROD1, RPA190,
RPO41, SAP7, SAPP2, SER1, SER33, SUP35, THR1, TRP5, TUF1, VID27, YWP1, tG(GCC)2

RNA-seq analysis - WT vs TF Deletion (indirect evidence; PMID 39448588). Strain CLIB214. Condition: Grown overnight in YPD (1% yeast extract, 2% peptone, 2% glucose) at 30 °C, diluted to A600 0.2 in Synthetic Complete with 0.2% complete amino acids mix (SC + AA), cultured to A600 1–1.5, then shifted to SC + AA – cysteine/methionine for 2 h. Transcription factor gene deletion. Genes negatively regulated (1505):
5S-rRNA, ACO1, AIP2, ALS1, AOX2, APE3, ARG1, ARG5,6, ARG8, ARO2, ARO3, ARO4, ASN1, ATF1, ATP6, BAT21, BAT22, BUL1, CAT8, COX4, CPA1, CPA2, CPAR2_100030, CPAR2_100040, CPAR2_100060,
CPAR2_100080, CPAR2_100160, CPAR2_100270, CPAR2_100330, CPAR2_100400, CPAR2_100420, HBT4, CPAR2_100480, CPAR2_100510, CPAR2_100520, CPAR2_100650, CPAR2_100690, CPAR2_100730, CPAR2_100770, CPAR2_100780, CPAR2_100830, CPAR2_100850.1, CPAR2_100880, CPAR2_100970, CPAR2_101010, CPAR2_101090, CPAR2_101170, CPAR2_101300, CPAR2_101350, CPAR2_101400,
CPAR2_101410, CPAR2_101440, CPAR2_101520, CPAR2_101540, CPAR2_101630, CPAR2_101660, CPAR2_101670, CPAR2_101680, CPAR2_101710, CPAR2_101730, CPAR2_101750, CPAR2_101780, CPAR2_101800, CPAR2_101810, CPAR2_101820, CPAR2_101830, CPAR2_101890, CPAR2_101920, CPAR2_101940, CPAR2_102000, CPAR2_102020, CPAR2_102040, CPAR2_102070, CPAR2_102080, CPAR2_102120,
CPAR2_102200, CPAR2_102230, CPAR2_102350, CPAR2_102360, CPAR2_102400, CPAR2_102460, CPAR2_102470, CPAR2_102490, CPAR2_102600, CPAR2_102640, CPAR2_102670, CPAR2_102680, CPAR2_102730, CPAR2_102770, CPAR2_102780, CPAR2_102830, CPAR2_102870, CPAR2_102890, CPAR2_102930, CPAR2_102940, CPAR2_102960, CPAR2_103020, CPAR2_103030, CPAR2_103040, CPAR2_103070,
CPAR2_103080, CPAR2_103110, CPAR2_103140, CPAR2_103150, CPAR2_103180, CPAR2_103260, CPAR2_103310, CPAR2_103320, CPAR2_103360, CPAR2_103390, CPAR2_103420, CPAR2_103440, CPAR2_103450, CPAR2_103490, CPAR2_103530, CPAR2_103550, CPAR2_103620, CPAR2_103670, CPAR2_103790, CPAR2_103800, CPAR2_103810, CPAR2_103910, CPAR2_103920, CPAR2_103930, CPAR2_103940,
CPAR2_103990, CPAR2_104000, CPAR2_104060, CPAR2_104080, CPAR2_104090, CPAR2_104135, CPAR2_104180, CPAR2_104200, CPAR2_104230, CPAR2_104250, CPAR2_104310, CPAR2_104360, CPAR2_104440, CPAR2_104450, CPAR2_104460, CPAR2_104490, CPAR2_104540, CPAR2_104560, CPAR2_104600, CPAR2_104630, CPAR2_104670, CPAR2_104730, CPAR2_104840, CPAR2_104860, CPAR2_104910,
CPAR2_104930, CPAR2_105000, CPAR2_105060, CPAR2_105090, CPAR2_105160, CPAR2_105200, CPAR2_105370, CPAR2_105440, CPAR2_105450, CPAR2_105490, CPAR2_105530, CPAR2_105720, CPAR2_105870, CPAR2_105990, CPAR2_106010, CPAR2_106015, CPAR2_106060, CPAR2_106070, CPAR2_106080, CPAR2_106190, CPAR2_106200, CPAR2_106210, CPAR2_106330, CPAR2_106340, CPAR2_106390,
CPAR2_106450, CPAR2_106470, CPAR2_106520, CPAR2_106560, CPAR2_106600, CPAR2_106630, CPAR2_106640, CPAR2_106670, CPAR2_106700, CPAR2_106710, CPAR2_106800, CPAR2_106850, CPAR2_106890, CPAR2_106900, CPAR2_106910, CPAR2_106930, CPAR2_106970, CPAR2_107050, CPAR2_107070, CPAR2_107150, CPAR2_107200, CPAR2_107230, CPAR2_107250, CPAR2_107290, CPAR2_107310,
CPAR2_107350, CPAR2_107380, CPAR2_107410, CPAR2_107450, CPAR2_107460, CPAR2_107560, CPAR2_107570, CPAR2_107580, CPAR2_107660, CPAR2_107790, CPAR2_107850, CPAR2_107870, CPAR2_107900, CPAR2_107920, CPAR2_107930, CPAR2_107980, CPAR2_107990, CPAR2_108120, CPAR2_108130, CPAR2_108140, CPAR2_108150, CPAR2_108210, CPAR2_108220, CPAR2_108230, CPAR2_108270,
CPAR2_108320, CPAR2_108330, CPAR2_108460, CPAR2_108520, CPAR2_108530, CPAR2_108540, CPAR2_108550, CPAR2_108610, CPAR2_108700, CPAR2_108900, CPAR2_108940, CPAR2_109070, CPAR2_109100, CPAR2_109110, CPAR2_109180, CPAR2_109210, CPAR2_109380, CPAR2_109400, CPAR2_109460, CPAR2_109490, CPAR2_109510, CPAR2_109540, CPAR2_109545, CPAR2_109570, CPAR2_109690,
CPAR2_109710, CPAR2_109740, CPAR2_109790, CPAR2_109800, CPAR2_109850, CPAR2_109860, CPAR2_109930, CPAR2_109970, CPAR2_110150, CPAR2_110190, CPAR2_110240, CPAR2_110250, CPAR2_110350, CPAR2_110400, CPAR2_110410, CPAR2_110420, CPAR2_110430, CPAR2_110440, CPAR2_110450, CPAR2_110490, CPAR2_200010, CPAR2_200030, CPAR2_200120, CPAR2_200150, CPAR2_200160,
CPAR2_200350, PGA1, CPAR2_200390, CPAR2_200430, CPAR2_200530, CPAR2_200540, CPAR2_200570, CPAR2_200580, CPAR2_200630, CPAR2_200660, UGA3, CPAR2_200820, CPAR2_200840, CPAR2_200860, CPAR2_200870, CPAR2_200890, CPAR2_200910, CPAR2_200930, CPAR2_201000, CPAR2_201010, CPAR2_201020, CPAR2_201030, CPAR2_201050, CPAR2_201080, CPAR2_201110,
CPAR2_201120, CPAR2_201130, CPAR2_201140, CPAR2_201160, CPAR2_201180, CPAR2_201190, CPAR2_201200, CPAR2_201210, CPAR2_201220, CPAR2_201290, CPAR2_201320, CPAR2_201370, CPAR2_201390, CPAR2_201410, CPAR2_201470, CPAR2_201500, CPAR2_201510, CPAR2_201540, CPAR2_201550, CPAR2_201560, CPAR2_201610, CPAR2_201710, CPAR2_201720, CPAR2_201740, CPAR2_201750,
CPAR2_201870, CPAR2_201900, CPAR2_201940, CPAR2_201950, CPAR2_201960, CPAR2_201980, CPAR2_201990, CPAR2_202040, CPAR2_202080, CPAR2_202090, CPAR2_202110, CPAR2_202120, CPAR2_202130, CPAR2_202190, CPAR2_202280, CPAR2_202300, CPAR2_202350, CPAR2_202380, CPAR2_202440, CPAR2_202460, CPAR2_202580, CPAR2_202640, CPAR2_202650, CPAR2_202760, CPAR2_202790,
CPAR2_202880, CPAR2_202890, CPAR2_202920, CPAR2_203250, CPAR2_203350, CPAR2_203450, CPAR2_203510, CPAR2_203550, CPAR2_203610, CPAR2_203710, CPAR2_203720, CPAR2_203730, CPAR2_203760, CPAR2_203770, CPAR2_203780, CPAR2_203870, CPAR2_203880, CPAR2_203890, CPAR2_203910, CPAR2_203960, CPAR2_204090, CPAR2_204110, CPAR2_204150, CPAR2_204160, CPAR2_204170,
CPAR2_204180, CPAR2_204250, CPAR2_204270, CPAR2_204290, CPAR2_204310, CPAR2_204330, CPAR2_204380, CPAR2_204400, CPAR2_204410, CPAR2_204450, CPAR2_204460, CPAR2_204510, CPAR2_204560, CPAR2_204580, CPAR2_204610, CPAR2_204620, CPAR2_204660, CPAR2_204670, CPAR2_204700, CPAR2_204830, HBT2, CPAR2_204870, CPAR2_204890, CPAR2_204900, CPAR2_204950,
CPAR2_204980, CPAR2_205000, CPAR2_205090, CPAR2_205190, CPAR2_205200, CPAR2_205290, CPAR2_205320, CPAR2_205370, CPAR2_205440, CPAR2_205480, CPAR2_205520, CPAR2_205660, CPAR2_205680, CPAR2_205690, CPAR2_205720, CPAR2_205730, CPAR2_205740, CPAR2_205760, CPAR2_205770, CPAR2_205830, CPAR2_205840, CPAR2_205900, CPAR2_205980, CPAR2_206000, CPAR2_206030,
CPAR2_206040, CPAR2_206130, CPAR2_206240, CPAR2_206370, CPAR2_206500, CPAR2_206560, CPAR2_206580, CPAR2_206620, CPAR2_206630, CPAR2_206680, CPAR2_206720, CPAR2_206750, CPAR2_206800, CPAR2_206810, CPAR2_206830, CPAR2_206840, CPAR2_206910, CPAR2_206920, CPAR2_206950, CPAR2_206980, CPAR2_207010, CPAR2_207040, CPAR2_207110, CPAR2_207120, CPAR2_207130,
CPAR2_207180, CPAR2_207230, CPAR2_207240, CPAR2_207250, CPAR2_207260, CPAR2_207270, CPAR2_207330, CPAR2_207350, CPAR2_207380, CPAR2_207470, CPAR2_207530, CPAR2_207540, CPAR2_207600, CPAR2_207650, CPAR2_207660, CPAR2_207660.1, CPAR2_207700, CPAR2_207740, CPAR2_207780, CPAR2_207790, CPAR2_207810, CPAR2_207830, CPAR2_207840, CPAR2_207860, CPAR2_207870,
CPAR2_207890, CPAR2_208020, CPAR2_208030, CPAR2_208050, CPAR2_208070, CPAR2_208080, CPAR2_208100, CPAR2_208120, CPAR2_208130, CPAR2_208140, CPAR2_208210, CPAR2_208450, CPAR2_208500, CPAR2_208550, CPAR2_208580, CPAR2_208700, CPAR2_208710, CPAR2_208760, CPAR2_208770, CPAR2_208780, CPAR2_208850, CPAR2_208900, CPAR2_208910, CPAR2_209010, CPAR2_209060,

Regulon: CPAR2_702260 regulon
Systematic name: CPAR2_702260
